Lombardo2018 - Expression of PDL1 in Neuroblastoma Cancer Cell (BioModels MODEL1812070002) (part 1 of 2)

The model reproduces the time profiles of PDL1 in a Neuroblastoma Cancer Cell, considering the activating mutation of ALK: ALKF1174L. We simulate the impact of two different therapy: Crizotinib and Gefitinib, in mono-therapy and in combination assesment.

Compartments: Neuroblastoma Cell Cytoplasm (size 1); Neuroblastoma Cell Nucleus (size 0.333); Extracellular Space (size 100)

Species
- EGFR_free [Neuroblastoma Cell Cytoplasm]: symbol EGFR_f; initial 618
- EGFR_bound [Neuroblastoma Cell Cytoplasm]: symbol EGFR_di_p; initial 0
- SOS_active [Neuroblastoma Cell Cytoplasm]: initial 0
- SOS_inactive [Neuroblastoma Cell Cytoplasm]: initial 9456
- EGF [Extracellular Space]: initial 1e+07; fixed
- NGF [Extracellular Space]: initial 1e+06; fixed
- NGFR_bound [Neuroblastoma Cell Cytoplasm]: symbol bNGFR; initial 0
- NGFR [Neuroblastoma Cell Cytoplasm]: initial 14737
- P90Rsk_active [Neuroblastoma Cell Cytoplasm]: initial 0
- P90Rsk_inactive [Neuroblastoma Cell Cytoplasm]: initial 30899
- RAS_active [Neuroblastoma Cell Cytoplasm]: initial 0
- RAS_inactive [Neuroblastoma Cell Cytoplasm]: initial 12153
- RasGap_active [Neuroblastoma Cell Cytoplasm]: initial 10143; fixed
- PTEN_active [Neuroblastoma Cell Cytoplasm]: symbol PTENActive; initial 0
- TCL1 [Neuroblastoma Cell Cytoplasm]: symbol TCL1Active; initial 123; fixed
- CTMP [Neuroblastoma Cell Cytoplasm]: symbol CTMPActive; initial 9570; fixed
- S6K1_inactive [Neuroblastoma Cell Cytoplasm]: symbol S6K1Inactive; initial 9790
- mTORC1_inactive [Neuroblastoma Cell Cytoplasm]: symbol mTORC1Inactive; initial 13351
- Rap1Gap [Neuroblastoma Cell Cytoplasm]: initial 5334; fixed
- HSP90-Cdc37Active [Neuroblastoma Cell Cytoplasm]: symbol HSP90_Cdc37Active; initial 79790; fixed
- PDK1_inactive [Neuroblastoma Cell Cytoplasm]: symbol PDK1Inactive; initial 3120
- IRS1_inactive [Neuroblastoma Cell Cytoplasm]: symbol IRS1Inactive; initial 1922
- PDK1_active [Neuroblastoma Cell Cytoplasm]: symbol PDK1Active; initial 0
- PHLPP [Neuroblastoma Cell Cytoplasm]: symbol PHLPPActive; initial 2584; fixed
- mTORC1_active [Neuroblastoma Cell Cytoplasm]: symbol mTORC1Active; initial 0
- S6K1_active [Neuroblastoma Cell Cytoplasm]: symbol S6K1Active; initial 0
- mTORC2_active [Neuroblastoma Cell Cytoplasm]: symbol mTORC2Active; initial 3685; fixed
- IRS1_active [Neuroblastoma Cell Cytoplasm]: symbol IRS1Active; initial 0
- Akt_inactive [Neuroblastoma Cell Cytoplasm]: symbol AktInactive; initial 0
- C3G_inactive [Neuroblastoma Cell Cytoplasm]: symbol C3GInactive; initial 15703
- Raf1_inactive [Neuroblastoma Cell Cytoplasm]: symbol Raf1Inactive; initial 34479
- degradedEGFR [Neuroblastoma Cell Cytoplasm]: initial 0
- Akt_active [Neuroblastoma Cell Cytoplasm]: symbol AktActive; initial 48554
- C3G_active [Neuroblastoma Cell Cytoplasm]: symbol C3GActive; initial 0
- Rap1_active [Neuroblastoma Cell Cytoplasm]: symbol Rap1Active; initial 0
- Rap1_inactive [Neuroblastoma Cell Cytoplasm]: symbol Rap1Inactive; initial 15629
- bRaf_active [Neuroblastoma Cell Cytoplasm]: symbol bRafActive; initial 0
- PP2A_active [Neuroblastoma Cell Cytoplasm]: symbol PP2AActive; initial 0. http://link.springer.com/article/10.1007%2Fs10555-008-9119-x
- Mek_active [Neuroblastoma Cell Cytoplasm]: symbol MekActive; initial 0
- Raf1PPtase [Neuroblastoma Cell Cytoplasm]: initial 47458; fixed
- bRaf_inactive [Neuroblastoma Cell Cytoplasm]: symbol bRafInactive; initial 4857
- ERK_inactive [Neuroblastoma Cell Cytoplasm]: initial 31120
- PI3K_active [Neuroblastoma Cell Cytoplasm]: symbol PI3KActive; initial 0
- PI3K_inactive [Neuroblastoma Cell Cytoplasm]: symbol PI3KInactive; initial 3657
- ERK_active [Neuroblastoma Cell Cytoplasm]: initial 0
- Raf1_active [Neuroblastoma Cell Cytoplasm]: symbol Raf1Active; initial 0
- Mek_inactive [Neuroblastoma Cell Cytoplasm]: symbol MekInactive; initial 33361
- degradedNGFR [Neuroblastoma Cell Cytoplasm]: initial 0
- RHEB [Neuroblastoma Cell Cytoplasm]: symbol RHEB_active; initial 21021; fixed
- STAT1 [Neuroblastoma Cell Nucleus]: initial 17898
- STAT1_p [Neuroblastoma Cell Nucleus]: initial 0
- STAT3 [Neuroblastoma Cell Nucleus]: initial 30043
- STAT3_ac [Neuroblastoma Cell Nucleus]: initial 0
- CREBBP [Neuroblastoma Cell Nucleus]: initial 9715; fixed
- STAT3_ac_p [Neuroblastoma Cell Nucleus]: initial 0
- PIAS3 [Neuroblastoma Cell Nucleus]: initial 10445; fixed
- STAT3_p [Neuroblastoma Cell Nucleus]: initial 0
- PDL1_mRNA [Neuroblastoma Cell Nucleus]: initial 0
- degraded_PDL1_mRNA [Neuroblastoma Cell Nucleus]: initial 0
- ASK/MLK_active [Neuroblastoma Cell Cytoplasm]: symbol ASK_MLK_active; initial 1
- ASK/MLK_inactive [Neuroblastoma Cell Cytoplasm]: symbol ASK_MLK_inactive; initial 11079
- JNK_active [Neuroblastoma Cell Cytoplasm]: initial 1
- MKK3/6_active [Neuroblastoma Cell Cytoplasm]: symbol MKK3_6_active; initial 1
- MKK3/6_inactive [Neuroblastoma Cell Cytoplasm]: symbol MKK3_6_inactive; initial 2235
- p38_active [Neuroblastoma Cell Nucleus]: initial 0
- p38_inactive [Neuroblastoma Cell Nucleus]: initial 25347
- PP2A_inactive [Neuroblastoma Cell Cytoplasm]: initial 15532
- DUSP4/6_active [Neuroblastoma Cell Nucleus]: symbol DUSP4_6_active; initial 0
- DUSP4/6_inactive [Neuroblastoma Cell Nucleus]: symbol DUSP4_6_inactive; initial 2764
- JNK_inactive [Neuroblastoma Cell Cytoplasm]: initial 18643
- MKK4/7_active [Neuroblastoma Cell Cytoplasm]: symbol MKK4_7_active; initial 1
- MKK4/7_inactive [Neuroblastoma Cell Cytoplasm]: symbol MKK4_7_inactive; initial 11269
- DUSP2_active [Neuroblastoma Cell Nucleus]: initial 0
- DUSP2_inactive [Neuroblastoma Cell Nucleus]: initial 2334
- MYCN_mRNA [Neuroblastoma Cell Nucleus]: initial 0
- GSK3b_active [Neuroblastoma Cell Cytoplasm]: initial 0
- GSK3b_inactive [Neuroblastoma Cell Cytoplasm]: initial 11711
- N-MYC [Neuroblastoma Cell Cytoplasm]: symbol N_MYC; initial 0
- MYCN [Neuroblastoma Cell Cytoplasm]: initial 17819; fixed
- MYCN_mRNA_degraded [Neuroblastoma Cell Nucleus]: initial 0
- N-MYC_pp [Neuroblastoma Cell Cytoplasm]: symbol N_MYC_pp; initial 0
- ALK_Mutated [Neuroblastoma Cell Cytoplasm]: initial 8510
- Akt_Thr308 [Neuroblastoma Cell Cytoplasm]: initial 1
- Akt_conformational_change [Neuroblastoma Cell Cytoplasm]: initial 1
- PIP3 [Neuroblastoma Cell Cytoplasm]: initial 100000
- PIP2 [Neuroblastoma Cell Cytoplasm]: initial 0
- SOCS1 [Neuroblastoma Cell Cytoplasm]: initial 1281; fixed
- SOCS3 [Neuroblastoma Cell Cytoplasm]: initial 10186; fixed
- AMPK_active [Neuroblastoma Cell Cytoplasm]: initial 0
- AMPK_inactive [Neuroblastoma Cell Cytoplasm]: initial 1330
- PTEN_inactive [Neuroblastoma Cell Cytoplasm]: initial 10130
- proNGFR [Neuroblastoma Cell Cytoplasm]: initial 14737; fixed
- Crizotinib [Neuroblastoma Cell Cytoplasm]: initial 1.4e-06
- EGFR_inhibited [Neuroblastoma Cell Cytoplasm]: initial 0
- Gefitinib [Neuroblastoma Cell Cytoplasm]: initial 3e-06

Reactions
1. Biding EGF with EGFR: EGF [Extracellular Space] + EGFR_free [Neuroblastoma Cell Cytoplasm] <=> EGFR_bound [Neuroblastoma Cell Cytoplasm]
   modifier: EGF [Extracellular Space]
   rate = k1 * EGF * EGFR_f - k2 * EGFR_di_p
   with k1 = 2.18503e-05, k2 = 0.121008
   Binding of the ligand induces dimerization of the EGF receptor. The reaction has been modeled as a simple Michaelis-Menten equation, with the receptor as the substrate and ligand as the activator. ERKpp is an inhibitor of this reaction which is experimentally reported negative feedback loop
2. SOS_activation_by_EGFR_bound: SOS_inactive [Neuroblastoma Cell Cytoplasm] => SOS_active [Neuroblastoma Cell Cytoplasm]
   modifier: EGFR_bound [Neuroblastoma Cell Cytoplasm] (raises the rate)
   rate = Glioblastoma_Cell_Cytoplasm * SOS_activation_by_EGFR(KcatEGF, EGFR_di_p, SOS_inactive, KmEGF)
3. SOS activation by NGF: SOS_inactive [Neuroblastoma Cell Cytoplasm] => SOS_active [Neuroblastoma Cell Cytoplasm]
   modifier: NGFR_bound [Neuroblastoma Cell Cytoplasm] (raises the rate)
   rate = Glioblastoma_Cell_Cytoplasm * SOS_activation_by_NGF_0(KcatNGF, bNGFR, SOS_inactive, KmNGF)
4. Biding NGF: NGF [Extracellular Space] + NGFR [Neuroblastoma Cell Cytoplasm] <=> NGFR_bound [Neuroblastoma Cell Cytoplasm]
   modifier: NGF [Extracellular Space]
   rate = k1 * NGF * NGFR - k2 * bNGFR
   with k1 = 1.38e-07, k2 = 0.0072
5. SOS deactivation by P90Rsk: SOS_active [Neuroblastoma Cell Cytoplasm] => SOS_inactive [Neuroblastoma Cell Cytoplasm]
   modifier: P90Rsk_active [Neuroblastoma Cell Cytoplasm] (raises the rate)
   rate = Glioblastoma_Cell_Cytoplasm * SOS_deactivation_by_P90Rsk_0(KcatSOS, P90Rsk_active, SOS_active, KmSOS)
6. SOS deactivation by ERK: SOS_active [Neuroblastoma Cell Cytoplasm] => SOS_inactive [Neuroblastoma Cell Cytoplasm]
   modifier: ERK_active [Neuroblastoma Cell Cytoplasm] (raises the rate)
   rate = Glioblastoma_Cell_Cytoplasm * SOS_deactivation_by_ERK_0(KcatERK, ERK_active, SOS_active, KmERK)
7. P90Rsk Activation: P90Rsk_inactive [Neuroblastoma Cell Cytoplasm] => P90Rsk_active [Neuroblastoma Cell Cytoplasm]
   modifier: ERK_active [Neuroblastoma Cell Cytoplasm] (raises the rate)
   rate = Glioblastoma_Cell_Cytoplasm * P90Rsk_Activation_0(KcatP90Rsk, ERK_active, P90Rsk_inactive, KmP90Rsk)
8. RAS Activation: RAS_inactive [Neuroblastoma Cell Cytoplasm] => RAS_active [Neuroblastoma Cell Cytoplasm]
   modifier: SOS_active [Neuroblastoma Cell Cytoplasm] (raises the rate)
   rate = Glioblastoma_Cell_Cytoplasm * RAS_Activation_0(KcatRAS, SOS_active, RAS_inactive, KmRAS)
9. RAS deactivation: RAS_active [Neuroblastoma Cell Cytoplasm] => RAS_inactive [Neuroblastoma Cell Cytoplasm]
   modifier: RasGap_active [Neuroblastoma Cell Cytoplasm] (raises the rate)
   rate = Glioblastoma_Cell_Cytoplasm * HMM_modified(KcatRasGap, RasGap_active, RAS_active, KmRasGap)
10. Raf1_Feedback_Deactivation_Raf1PPtase: Raf1_active [Neuroblastoma Cell Cytoplasm] => Raf1_inactive [Neuroblastoma Cell Cytoplasm]
   modifier: Raf1PPtase [Neuroblastoma Cell Cytoplasm] (raises the rate)
   rate = Glioblastoma_Cell_Cytoplasm * HMM_Modified(Kcat, km, Raf1PPtase, Raf1Active)
   with Kcat = 0.126329, km = 1061.71
11. Mek_Activation_Raf1: Mek_inactive [Neuroblastoma Cell Cytoplasm] => Mek_active [Neuroblastoma Cell Cytoplasm]
   modifier: Raf1_active [Neuroblastoma Cell Cytoplasm] (raises the rate)
   rate = Glioblastoma_Cell_Cytoplasm * HMM_Modified(Kcat, km, Raf1Active, MekInactive)
   with Kcat = 70.122, km = 1.8e+06
12. Mek_Feedback_Deactivation_PP2A: Mek_active [Neuroblastoma Cell Cytoplasm] => Mek_inactive [Neuroblastoma Cell Cytoplasm]
   modifier: PP2A_active [Neuroblastoma Cell Cytoplasm] (raises the rate)
   rate = Glioblastoma_Cell_Cytoplasm * HMM_Modified(Kcat, km, PP2AActive, MekActive)
   with Kcat = 2.83243, km = 518753
13. Erk_Activation: ERK_inactive [Neuroblastoma Cell Cytoplasm] => ERK_active [Neuroblastoma Cell Cytoplasm]
   modifier: Mek_active [Neuroblastoma Cell Cytoplasm] (raises the rate)
   rate = Glioblastoma_Cell_Cytoplasm * HMM_Modified(Kcat, km, MekActive, ERK_inactive)
   with Kcat = 7.652, km = 782264
14. Erk_Feedback_Deactivation_PP2A: ERK_active [Neuroblastoma Cell Cytoplasm] => ERK_inactive [Neuroblastoma Cell Cytoplasm]
   modifier: PP2A_active [Neuroblastoma Cell Cytoplasm] (raises the rate)
   rate = Glioblastoma_Cell_Cytoplasm * HMM_Modified(Kcat, km, PP2AActive, ERK_active)
   with Kcat = 4.14072, km = 1.63e+06
   http://link.springer.com/article/10.1007%2Fs10555-008-9119-x
15. C3G_Deactivation: C3G_active [Neuroblastoma Cell Cytoplasm] => C3G_inactive [Neuroblastoma Cell Cytoplasm]
   rate = Glioblastoma_Cell_Cytoplasm * k1 * C3GActive
   with k1 = 2.5
16. Mek_Activation_bRaf: Mek_inactive [Neuroblastoma Cell Cytoplasm] => Mek_active [Neuroblastoma Cell Cytoplasm]
   modifier: bRaf_active [Neuroblastoma Cell Cytoplasm] (raises the rate)
   rate = Glioblastoma_Cell_Cytoplasm * HMM_Modified(Kcat, km, bRafActive, MekInactive)
   with Kcat = 185.759, km = 4.76835e+06
17. PIP3_Activation: PIP2 [Neuroblastoma Cell Cytoplasm] => PIP3 [Neuroblastoma Cell Cytoplasm]
   modifier: PI3K_active [Neuroblastoma Cell Cytoplasm] (raises the rate)
   rate = Glioblastoma_Cell_Cytoplasm * HMM_Modified(Kcat, km, PI3KActive, PIP2)
   with Kcat = 0.0566279, km = 653951
18. bRaf_Deactivation_Raf1PPtase: bRaf_active [Neuroblastoma Cell Cytoplasm] => bRaf_inactive [Neuroblastoma Cell Cytoplasm]
   modifier: Raf1PPtase [Neuroblastoma Cell Cytoplasm] (raises the rate)
   rate = Glioblastoma_Cell_Cytoplasm * HMM_Modified(Kcat, km, Raf1PPtase, bRafActive)
   with Kcat = 0.0832448, km = 2052.32
19. PIP3_Feedback_Deactivation_PTEN: PIP3 [Neuroblastoma Cell Cytoplasm] => PIP2 [Neuroblastoma Cell Cytoplasm]
   modifier: PTEN_active [Neuroblastoma Cell Cytoplasm] (raises the rate)
   rate = Glioblastoma_Cell_Cytoplasm * HMM_Modified(Kcat, km, PTENActive, PIP3)
   with Kcat = 2.83243, km = 518753
20. PI3K_Deactivation: PI3K_active [Neuroblastoma Cell Cytoplasm] => PI3K_inactive [Neuroblastoma Cell Cytoplasm]
   rate = Glioblastoma_Cell_Cytoplasm * k1 * PI3KActive
   with k1 = 0.005
21. Rap1_Activation: Rap1_inactive [Neuroblastoma Cell Cytoplasm] => Rap1_active [Neuroblastoma Cell Cytoplasm]
   modifier: C3G_active [Neuroblastoma Cell Cytoplasm] (raises the rate)
   rate = Glioblastoma_Cell_Cytoplasm * HMM_Modified(KcatC3G, KmC3G, C3GActive, Rap1Inactive)
22. bRaf_Activation_Rap1: bRaf_inactive [Neuroblastoma Cell Cytoplasm] => bRaf_active [Neuroblastoma Cell Cytoplasm]
   modifier: Rap1_active [Neuroblastoma Cell Cytoplasm] (raises the rate)
   rate = Glioblastoma_Cell_Cytoplasm * HMM_Modified(KcatRap1toBRaf, KmRap1toBraf, Rap1Active, bRafInactive)
23. Raf1_Deactivation_by_Akt: Raf1_active [Neuroblastoma Cell Cytoplasm] => Raf1_inactive [Neuroblastoma Cell Cytoplasm]
   modifier: Akt_active [Neuroblastoma Cell Cytoplasm] (raises the rate)
   rate = Glioblastoma_Cell_Cytoplasm * HMM_Modified(Kcat, km, AktActive, Raf1Active)
   with Kcat = 1.99935, km = 15781.3
24. Rap1_Feedback_Deactivation_Rap1Gap: Rap1_active [Neuroblastoma Cell Cytoplasm] => Rap1_inactive [Neuroblastoma Cell Cytoplasm]
   modifier: Rap1Gap [Neuroblastoma Cell Cytoplasm] (raises the rate)
   rate = Glioblastoma_Cell_Cytoplasm * HMM_Modified(Kcat, km, Rap1Gap, Rap1Active)
   with Kcat = 4.04006, km = 43859.1
25. Akt_Activation_PIP3: Akt_inactive [Neuroblastoma Cell Cytoplasm] => Akt_conformational_change [Neuroblastoma Cell Cytoplasm]
   modifier: PIP3 [Neuroblastoma Cell Cytoplasm] (raises the rate)
   rate = Glioblastoma_Cell_Cytoplasm * HMM_Modified(Kcat, km, PIP3, AktInactive)
   with Kcat = 0.0566279, km = 653951
26. PI3K_Activation_IRS1: PI3K_inactive [Neuroblastoma Cell Cytoplasm] => PI3K_active [Neuroblastoma Cell Cytoplasm]
   modifier: IRS1_active [Neuroblastoma Cell Cytoplasm] (raises the rate)
   rate = Glioblastoma_Cell_Cytoplasm * HMM_Modified(Kcat, km, IRS1Active, PI3KInactive)
   with Kcat = 0.0771067, km = 272056
27. Akt_Deactivation_PP2A: Akt_active [Neuroblastoma Cell Cytoplasm] => Akt_inactive [Neuroblastoma Cell Cytoplasm]
   modifier: PP2A_active [Neuroblastoma Cell Cytoplasm] (raises the rate)
   rate = Glioblastoma_Cell_Cytoplasm * HMM_Modified(Kcat, km, PP2AActive, AktActive)
   with Kcat = 0.296393, km = 2476.85
28. PDK1_Activation: PDK1_inactive [Neuroblastoma Cell Cytoplasm] => PDK1_active [Neuroblastoma Cell Cytoplasm]
   modifier: PIP3 [Neuroblastoma Cell Cytoplasm] (raises the rate)
   rate = Glioblastoma_Cell_Cytoplasm * HMM_Modified(Kcat, km, PIP3, PDK1Inactive)
   with Kcat = 9.85367, km = 1.00734e+06
29. Akt_Deactivation_PHLPP: Akt_active [Neuroblastoma Cell Cytoplasm] => Akt_inactive [Neuroblastoma Cell Cytoplasm]
   modifier: PHLPP [Neuroblastoma Cell Cytoplasm] (raises the rate)
   rate = Glioblastoma_Cell_Cytoplasm * HMM_Modified(Kcat, km, PHLPPActive, AktActive)
   with Kcat = 1423.62, km = 24761.9
30. Akt_Deactivation_CTMP: Akt_active [Neuroblastoma Cell Cytoplasm] => Akt_inactive [Neuroblastoma Cell Cytoplasm]
   modifier: CTMP [Neuroblastoma Cell Cytoplasm] (raises the rate)
   rate = Glioblastoma_Cell_Cytoplasm * HMM_Modified(Kcat, km, CTMPActive, AktActive)
   with Kcat = 0.0409454, km = 15670.1
31. PDK1_Deactivation: PDK1_active [Neuroblastoma Cell Cytoplasm] => PDK1_inactive [Neuroblastoma Cell Cytoplasm]
   rate = Glioblastoma_Cell_Cytoplasm * k1 * PDK1Active
   with k1 = 2.5
32. Akt_Activation_mTORC2: Akt_Thr308 [Neuroblastoma Cell Cytoplasm] => Akt_active [Neuroblastoma Cell Cytoplasm]
   modifier: mTORC2_active [Neuroblastoma Cell Cytoplasm] (raises the rate)
   rate = Glioblastoma_Cell_Cytoplasm * HMM_Modified(Kcat, km, mTORC2Active, Akt_Thr308)
   with Kcat = 0.00999962, km = 1.49078
33. S6K1_Activation_mTORC1: S6K1_inactive [Neuroblastoma Cell Cytoplasm] => S6K1_active [Neuroblastoma Cell Cytoplasm]
   modifier: mTORC1_active [Neuroblastoma Cell Cytoplasm] (raises the rate)
   rate = Glioblastoma_Cell_Cytoplasm * HMM_Modified(Kcat, km, mTORC1Active, S6K1Inactive)
   with Kcat = 0.0213697, km = 763523
34. Akt_Activation_HSP90-Cdc37: Akt_inactive [Neuroblastoma Cell Cytoplasm] => Akt_active [Neuroblastoma Cell Cytoplasm]
   modifier: HSP90-Cdc37Active [Neuroblastoma Cell Cytoplasm] (raises the rate)
   rate = Glioblastoma_Cell_Cytoplasm * HMM_Modified(Kcat, km, HSP90_Cdc37Active, AktInactive)
   with Kcat = 0.0566279, km = 653951
35. Akt_Activation_PDK1: Akt_conformational_change [Neuroblastoma Cell Cytoplasm] => Akt_Thr308 [Neuroblastoma Cell Cytoplasm]
   modifier: PDK1_active [Neuroblastoma Cell Cytoplasm] (raises the rate)
   rate = Glioblastoma_Cell_Cytoplasm * HMM_Modified(Kcat, km, PDK1Active, Akt_conformational_change)
   with Kcat = 9.02054e-06, km = 10335.5
36. Akt_Activation_TCL1: Akt_inactive [Neuroblastoma Cell Cytoplasm] => Akt_active [Neuroblastoma Cell Cytoplasm]
   modifier: TCL1 [Neuroblastoma Cell Cytoplasm] (raises the rate)
   rate = Glioblastoma_Cell_Cytoplasm * HMM_Modified(Kcat, km, TCL1Active, AktInactive)
   with Kcat = 19909.2, km = 3.37626e-06